Interactions between autophagy and phytohormone signaling pathways in plants
Interactions between autophagy and phytohormone signaling pathways in plants. Ching‐Yi Liao, et al. FEBS Lett. 2022 Sep;596(17):2198-2214. PMC9543649, F2

Interactions between ABA signaling and autophagy. (1) Regulation of autophagy by an ABA‐SnRK2‐TOR signaling pathway. (2) ABA decreases persulfidation of ATG4, activating ATG4 to promote autophagy. (3) ABA‐induced proteins are involved in selective autophagy. (4) E3 ubiquitin ligases in ABA signaling mediate substrate turnover through autophagy.
